Receptor: Gp1ba+Gp1bb+Gp5+Gp9
Organism: Mus musculus

Ligands in cell-cell communication lists:
Vwf (von Willebrand factor): listed by CellChatDB v2; VWF signalling; ecm-receptor; KEGG: mmu04512